Pathway: protoheme biosynthesis
Organism: Psychrobacter arcticus (strain DSM 17307 / VKM B-2377 / 273-4)

Class: Porphyrin-containing compound metabolism

Sub-pathway: protoheme from protoporphyrin-IX
Step 1 of 1: Ferrochelatase, gene hemH (Psyc_0376), UniProt Q4FUR3, EC 4.98.1.1
  heme b + 2 H(+) = protoporphyrin IX + Fe(2+) [RHEA:22584]
  Location: Cytoplasm
  Evidence for the pathway: by sequence model
